Relations of Homo sapiens SLC17A2 in Recon X, through Pathway Commons
Pathway Commons derived these pairs by rule from the database's reactions. Any PMIDs belong to those reactions, and may not test the pair.

SLC17A2 catalyses a step that follows the step catalysed by ATP1A1 [PMID 8815811, 8833915, 9159180, 10456317, 12750889, 12759754 and 1 more]; ATP1A2 [PMID 8815811, 8833915, 9159180, 10456317, 12750889, 12759754 and 1 more]; ATP1A3 [PMID 8815811, 8833915, 9159180, 10456317, 12750889, 12759754 and 1 more]; ATP1A4 [PMID 8815811, 8833915, 9159180, 10456317, 12750889, 12759754 and 1 more]; ATP1B1 [PMID 8815811, 8833915, 9159180, 10456317, 12750889, 12759754 and 1 more]; ATP1B2 [PMID 8815811, 8833915, 9159180, 10456317, 12750889, 12759754 and 1 more]; ATP1B3 [PMID 8815811, 8833915, 9159180, 10456317, 12750889, 12759754 and 1 more]; ATP1B4 [PMID 8815811, 8833915, 9159180, 10456317, 12750889, 12759754 and 1 more]; CLTRN [PMID 8815811, 12750889, 12759754, 12811560, 15632147, 18195088 and 3 more]; RRM1 [PMID 1324004, 2206910, 8815811, 12719981, 12750889, 12759754 and 6 more]; RRM2 [PMID 1324004, 2206910, 8815811, 12719981, 12750889, 12759754 and 6 more]; RRM2B [PMID 1324004, 2206910, 8815811, 12719981, 12750889, 12759754 and 6 more]; SLC10A2 [PMID 6469982, 7592981, 8132774, 8815811, 9109432, 12750889 and 4 more]; SLC12A1 [PMID 7629105, 8640224, 8815811, 10617769, 12657561, 12739168 and 3 more]; SLC12A3 [PMID 8528245, 8670281, 8812482, 8815811, 12739168, 12750889 and 2 more]; SLC13A1 [PMID 8815811, 10811962, 11161786, 12750889, 12759754, 12811560]; SLC13A2 [PMID 8815811, 8946005, 8967342, 12177002, 12445824, 12750889 and 2 more]; SLC13A3 [PMID 8815811, 10099705, 10794676, 12750889, 12759754, 12811560]; SLC13A4 [PMID 8815811, 10535998, 12750889, 12759754, 12811560, 15607730]; SLC13A5 [PMID 8815811, 8946005, 8967342, 12177002, 12445824, 12750889 and 2 more]; SLC1A1 [PMID 8815811, 12750889, 12759754, 12811560, 14530974]; SLC1A2 [PMID 8815811, 12750889, 12759754, 12811560, 14530974]; SLC1A4 [PMID 8815811, 11824937, 12750889, 12759754, 12811560, 14502423 and 1 more]; SLC1A5 [PMID 8815811, 12750889, 12759754, 12811560, 14530974]; SLC1A6 [PMID 8815811, 12750889, 12759754, 12811560, 14530974].
SLC17A2 catalyses a step that follows the step catalysed by SLC1A7 [PMID 8815811, 12750889, 12759754, 12811560, 14530974]; SLC22A5 [PMID 8815811, 10747860, 10891391, 10930503, 11133652, 11325958 and 5 more]; SLC23A1 [PMID 8815811, 10471399, 10556483, 10556521, 10631088, 11396616 and 6 more]; SLC24A2 [PMID 8815811, 9478004, 10484410, 10662833, 11294880, 12379639 and 4 more]; SLC24A3 [PMID 8815811, 9478004, 10484410, 10662833, 11294880, 12379639 and 4 more]; SLC25A20 [PMID 8815811, 10823827, 12750889, 12759754, 12811560]; SLC27A2 [PMID 8815811, 10479480, 12750889, 12759754, 12811560, 12856180 and 1 more]; SLC27A3 [PMID 8815811, 9878842, 12750889, 12759754, 12811560, 12856180 and 1 more]; SLC27A4 [PMID 8815811, 9878842, 12750889, 12759754, 12811560, 12856180 and 1 more]; SLC27A5 [PMID 8815811, 10479480, 12750889, 12759754, 12811560, 12856180 and 1 more]; SLC28A2 [PMID 8815811, 12750889, 12759754, 12811560, 12856181]; SLC28A3 [PMID 8815811, 12750889, 12759754, 12811560, 12856181]; SLC38A1 [PMID 1348489, 1376926, 7534987, 8815811, 8954799, 10391915 and 13 more]; SLC38A2 [PMID 1348489, 7534987, 8815811, 8954799, 10747860, 10891391 and 11 more]; SLC38A3 [PMID 8815811, 10823827, 12750889, 12759754, 12811560, 12845534 and 1 more]; SLC38A4 [PMID 1348489, 1376926, 7534987, 8815811, 8954799, 10391915 and 13 more]; SLC38A5 [PMID 8815811, 10823827, 12750889, 12759754, 12811560, 12845534 and 1 more]; SLC3A1 [PMID 8815811, 12750889, 12759754, 12811560, 14770310]; SLC3A2 [PMID 1348489, 1376926, 7534987, 8815811, 8954799, 10391915 and 13 more]; SLC4A10 [PMID 8815811, 12750889, 12759754, 12811560, 14722772]; SLC4A7 [PMID 8815811, 10993873, 11875267, 12750889, 12759754, 12811560 and 1 more]; SLC4A8 [PMID 8815811, 12750889, 12759754, 12811560, 14722772]; SLC5A1 [PMID 8815811, 12750889, 12759754, 12811560, 14642859, 20522896]; SLC5A10 [PMID 1372904, 1415574, 7537337, 7789985, 8282810, 8815811 and 7 more]; SLC5A11 [PMID 1372904, 7537337, 7789985, 8815811, 12039040, 12133831 and 5 more].
SLC17A2 catalyses a step that follows the step catalysed by SLC5A12 [PMID 1372904, 1415574, 7537337, 7789985, 8282810, 8815811 and 7 more]; SLC5A2 [PMID 1372904, 1415574, 7537337, 7789985, 8282810, 8815811 and 7 more]; SLC5A3 [PMID 1372904, 1415574, 7537337, 7789985, 8282810, 8815811 and 9 more]; SLC5A5 [PMID 8559252, 8806637, 8815811, 9341168, 10893432, 11034615 and 6 more]; SLC5A7 [PMID 8815811, 11027560, 11068039, 12675135, 12750889, 12759754 and 1 more]; SLC5A9 [PMID 1372904, 1415574, 7537337, 7789985, 8282810, 8815811 and 8 more]; SLC6A1 [PMID 8815811, 12719981, 12750889, 12759754, 12811560]; SLC6A11 [PMID 8815811, 12719981, 12750889, 12759754, 12811560]; SLC6A12 [PMID 8815811, 12719981, 12750889, 12759754, 12811560]; SLC6A13 [PMID 8815811, 12719981, 12750889, 12759754, 12811560]; SLC6A14 [PMID 1348489, 1376926, 7534987, 8815811, 8954799, 10391915 and 16 more]; SLC6A2 [PMID 8815811, 12719981, 12750889, 12759754, 12811560]; SLC6A20 [PMID 8815811, 12750889, 12759754, 12811560, 15632147, 18195088 and 3 more]; SLC6A3 [PMID 8815811, 12719981, 12750889, 12759754, 12811560]; SLC6A4 [PMID 8815811, 12719981, 12750889, 12759754, 12811560]; SLC6A5 [PMID 8815811, 12719981, 12750889, 12759754, 12811560]; SLC6A6 [PMID 1324004, 2206910, 8010975, 8815811, 12719981, 12750889 and 6 more]; SLC6A7 [PMID 8815811, 12719981, 12750889, 12759754, 12811560]; SLC6A8 [PMID 8815811, 12719981, 12750889, 12759754, 12811560]; SLC7A1 [PMID 1348489, 1376926, 7534987, 8815811, 8954799, 10391915 and 13 more]; SLC7A2 [PMID 1348489, 1376926, 7534987, 8815811, 8954799, 10391915 and 13 more]; SLC7A3 [PMID 1348489, 1376926, 7534987, 8815811, 8954799, 10391915 and 13 more]; SLC7A5 [PMID 8815811, 12750889, 12759754, 12811560, 14770309, 14770310]; SLC7A6 [PMID 8815811, 11546643, 12750889, 12759754, 12811560, 14770309 and 2 more]; SLC7A7 [PMID 8815811, 11546643, 12750889, 12759754, 12811560, 14770310 and 1 more].
SLC17A2 catalyses a step that follows the step catalysed by SLC8A2 [PMID 2484986, 8815811, 12406570, 12750889, 12759754, 12811560]; SLC9A1 [PMID 2536298, 2581505, 7631746, 8199403, 8595899, 8815811 and 5 more]; SLC9A2 [PMID 2536298, 2581505, 7631746, 8199403, 8595899, 8815811 and 5 more]; SLC9A3 [PMID 2536298, 2581505, 7631746, 8199403, 8595899, 8815811 and 5 more]; SLC9A7 [PMID 8815811, 11279194, 12750889, 12759754, 12811560, 15522866]; SLC9A8 [PMID 8815811, 11279194, 12750889, 12759754, 12811560, 15522866].
SLC17A2 catalyses a step that precedes the step catalysed by ATP1A1 [PMID 8815811, 8833915, 9159180, 10456317, 12750889, 12759754 and 1 more]; ATP1A2 [PMID 8815811, 8833915, 9159180, 10456317, 12750889, 12759754 and 1 more]; ATP1A3 [PMID 8815811, 8833915, 9159180, 10456317, 12750889, 12759754 and 1 more]; ATP1A4 [PMID 8815811, 8833915, 9159180, 10456317, 12750889, 12759754 and 1 more]; ATP1B1 [PMID 8815811, 8833915, 9159180, 10456317, 12750889, 12759754 and 1 more]; ATP1B2 [PMID 8815811, 8833915, 9159180, 10456317, 12750889, 12759754 and 1 more]; ATP1B3 [PMID 8815811, 8833915, 9159180, 10456317, 12750889, 12759754 and 1 more]; ATP1B4 [PMID 8815811, 8833915, 9159180, 10456317, 12750889, 12759754 and 1 more]; CLTRN [PMID 8815811, 12750889, 12759754, 12811560, 15632147, 18195088 and 3 more]; RRM1 [PMID 1324004, 2206910, 8815811, 12719981, 12750889, 12759754 and 6 more]; RRM2 [PMID 1324004, 2206910, 8815811, 12719981, 12750889, 12759754 and 6 more]; RRM2B [PMID 1324004, 2206910, 8815811, 12719981, 12750889, 12759754 and 6 more]; SLC10A2 [PMID 6469982, 7592981, 8132774, 8815811, 9109432, 12750889 and 4 more]; SLC12A1 [PMID 7629105, 8640224, 8815811, 10617769, 12657561, 12739168 and 3 more]; SLC12A3 [PMID 8528245, 8670281, 8812482, 8815811, 12739168, 12750889 and 2 more]; SLC13A1 [PMID 8815811, 10811962, 11161786, 12750889, 12759754, 12811560]; SLC13A2 [PMID 8815811, 8946005, 8967342, 12177002, 12445824, 12750889 and 2 more]; SLC13A3 [PMID 8815811, 10099705, 10794676, 12750889, 12759754, 12811560]; SLC13A4 [PMID 8815811, 10535998, 12750889, 12759754, 12811560, 15607730]; SLC13A5 [PMID 8815811, 8946005, 8967342, 12177002, 12445824, 12750889 and 2 more]; SLC1A1 [PMID 8815811, 12750889, 12759754, 12811560, 14530974]; SLC1A2 [PMID 8815811, 12750889, 12759754, 12811560, 14530974]; SLC1A4 [PMID 8815811, 11824937, 12750889, 12759754, 12811560, 14502423 and 1 more]; SLC1A5 [PMID 8815811, 12750889, 12759754, 12811560, 14530974]; SLC1A6 [PMID 8815811, 12750889, 12759754, 12811560, 14530974].
SLC17A2 catalyses a step that precedes the step catalysed by SLC1A7 [PMID 8815811, 12750889, 12759754, 12811560, 14530974]; SLC22A5 [PMID 8815811, 10747860, 10891391, 10930503, 11133652, 11325958 and 5 more]; SLC23A1 [PMID 8815811, 10471399, 10556483, 10556521, 10631088, 11396616 and 6 more]; SLC24A2 [PMID 8815811, 9478004, 10484410, 10662833, 11294880, 12379639 and 4 more]; SLC24A3 [PMID 8815811, 9478004, 10484410, 10662833, 11294880, 12379639 and 4 more]; SLC25A20 [PMID 8815811, 10823827, 12750889, 12759754, 12811560]; SLC27A2 [PMID 8815811, 10479480, 12750889, 12759754, 12811560, 12856180 and 1 more]; SLC27A3 [PMID 8815811, 9878842, 12750889, 12759754, 12811560, 12856180 and 1 more]; SLC27A4 [PMID 8815811, 9878842, 12750889, 12759754, 12811560, 12856180 and 1 more]; SLC27A5 [PMID 8815811, 10479480, 12750889, 12759754, 12811560, 12856180 and 1 more]; SLC28A2 [PMID 8815811, 12750889, 12759754, 12811560, 12856181]; SLC28A3 [PMID 8815811, 12750889, 12759754, 12811560, 12856181]; SLC38A1 [PMID 1348489, 1376926, 7534987, 8815811, 8954799, 10391915 and 13 more]; SLC38A2 [PMID 1348489, 7534987, 8815811, 8954799, 10747860, 10891391 and 11 more]; SLC38A3 [PMID 8815811, 10823827, 12750889, 12759754, 12811560, 12845534 and 1 more]; SLC38A4 [PMID 1348489, 1376926, 7534987, 8815811, 8954799, 10391915 and 13 more]; SLC38A5 [PMID 8815811, 10823827, 12750889, 12759754, 12811560, 12845534 and 1 more]; SLC3A1 [PMID 8815811, 12750889, 12759754, 12811560, 14770310]; SLC3A2 [PMID 1348489, 1376926, 7534987, 8815811, 8954799, 10391915 and 13 more]; SLC4A10 [PMID 8815811, 12750889, 12759754, 12811560, 14722772]; SLC4A7 [PMID 8815811, 10993873, 11875267, 12750889, 12759754, 12811560 and 1 more]; SLC4A8 [PMID 8815811, 12750889, 12759754, 12811560, 14722772]; SLC5A1 [PMID 1372904, 2490366, 7537337, 7789985, 8063771, 8559252 and 14 more]; SLC5A10 [PMID 1372904, 1415574, 7537337, 7789985, 8282810, 8815811 and 7 more]; SLC5A11 [PMID 1372904, 7537337, 7789985, 8815811, 12039040, 12133831 and 5 more].
SLC17A2 catalyses a step that precedes the step catalysed by SLC5A12 [PMID 1372904, 1415574, 7537337, 7789985, 8282810, 8815811 and 7 more]; SLC5A2 [PMID 1372904, 1415574, 7537337, 7789985, 8282810, 8815811 and 7 more]; SLC5A3 [PMID 1372904, 1415574, 2490366, 7537337, 7789985, 8063771 and 18 more]; SLC5A5 [PMID 1372904, 2490366, 7537337, 7789985, 8063771, 8559252 and 12 more]; SLC5A7 [PMID 8815811, 11027560, 11068039, 12675135, 12750889, 12759754 and 1 more]; SLC5A9 [PMID 1372904, 1415574, 7537337, 7789985, 8282810, 8815811 and 8 more]; SLC6A1 [PMID 8815811, 12719981, 12750889, 12759754, 12811560]; SLC6A11 [PMID 8815811, 12719981, 12750889, 12759754, 12811560]; SLC6A12 [PMID 8815811, 12719981, 12750889, 12759754, 12811560]; SLC6A13 [PMID 8815811, 12719981, 12750889, 12759754, 12811560]; SLC6A14 [PMID 1348489, 1376926, 7534987, 8815811, 8954799, 10391915 and 16 more]; SLC6A2 [PMID 8815811, 12719981, 12750889, 12759754, 12811560]; SLC6A20 [PMID 8815811, 12750889, 12759754, 12811560, 15632147, 18195088 and 3 more]; SLC6A3 [PMID 8815811, 12719981, 12750889, 12759754, 12811560]; SLC6A4 [PMID 8815811, 12719981, 12750889, 12759754, 12811560]; SLC6A5 [PMID 8815811, 12719981, 12750889, 12759754, 12811560]; SLC6A6 [PMID 1324004, 2206910, 8010975, 8815811, 12719981, 12750889 and 6 more]; SLC6A7 [PMID 8815811, 12719981, 12750889, 12759754, 12811560]; SLC6A8 [PMID 8815811, 12719981, 12750889, 12759754, 12811560]; SLC7A1 [PMID 1348489, 1376926, 7534987, 8815811, 8954799, 10391915 and 13 more]; SLC7A2 [PMID 1348489, 1376926, 7534987, 8815811, 8954799, 10391915 and 13 more]; SLC7A3 [PMID 1348489, 1376926, 7534987, 8815811, 8954799, 10391915 and 13 more]; SLC7A5 [PMID 8815811, 12750889, 12759754, 12811560, 14770309, 14770310]; SLC7A6 [PMID 8815811, 11546643, 12750889, 12759754, 12811560, 14770309 and 2 more]; SLC7A7 [PMID 8815811, 11546643, 12750889, 12759754, 12811560, 14770310 and 1 more].
SLC17A2 catalyses a step that precedes the step catalysed by SLC8A2 [PMID 2484986, 8815811, 12406570, 12750889, 12759754, 12811560]; SLC9A1 [PMID 2536298, 2581505, 7631746, 7759094, 8199403, 8595899 and 7 more]; SLC9A2 [PMID 2536298, 2581505, 7631746, 7759094, 8199403, 8595899 and 7 more]; SLC9A3 [PMID 2536298, 2581505, 7631746, 7759094, 8199403, 8595899 and 7 more]; SLC9A4 [PMID 2536298, 2581505, 7631746, 7759094, 8199403, 8595899 and 7 more]; SLC9A7 [PMID 8815811, 11279194, 12750889, 12759754, 12811560, 15522866]; SLC9A8 [PMID 8815811, 11279194, 12750889, 12759754, 12811560, 15522866].
SLC17A2 controls transport of the chemical Sodium [PMID 8815811, 12750889, 12759754, 12811560].